Pathway figure: Working model of GIV’s role in early podocyte injury in PAN nephrosis
Paper: GIV/Girdin Links Vascular Endothelial Growth Factor Signaling to Akt Survival Signaling in Podocytes Independent of Nephrin. Honghui Wang, et al. J Am Soc Nephrol. 2015 Feb;26(2):314-327. PMC4310647, F8
Automatic matches of the figure's words to Homo sapiens gene names (unchecked): RPTOR, ACTG1, ACTC1, KDR, ACTG2, VEGFC, RICTOR, MTOR, AKT3, ACTB, NDUFA8, MLST8, ACTA1, VEGFA, AKT2, CCDC88A, MAPKAP1, VEGFD, ACTA2, VEGFB, AKT1, PGF

Caption: Working model of GIV’s role in early podocyte injury in PAN nephrosis. (A) In normal podocytes, Akt survival signaling is mediated through the well defined nephrin-dependent PI3K/Akt pathway. (B) At early time points (7 days) after PAN injury, increased GIV expression coincides with decreased nephrin expression and activation of VEGFR2 and Akt. GIV binds to activated VEGFR2 and is tyrosine phosphorylated by VEGFR2. Activated GIV binds and activates Gαi3 (Gαi3-GTP). A VEGFR2/GIV/Gαi3 signaling complex is assembled and prolongs podocyte survival in PAN via activation of PI3K, Akt, mTORC1, and mTORC2. Thus, after PA injury when nephrin levels decrease, GIV takes over the task of enhancing Akt/mTOR survival signaling in response to VEGF.
